Candidate Homo sapiens genes, from OCR of the figure and alias matching: SPTA1, GJB2, KLKB1, GCGR, PDP1, HPPD, HPD, HPT, MRS2, FGF4, SULT2A1

Caption: The tocopherol, tocotrienol, and plastoquinone biosynthetic pathway in plants. This figure represents the enzymatic reactions and intermediates that are involved in the biosynthesis of tocopherol, tocotrienol, and plastoquinone. Arabidopsis mutants of the corresponding pathway genes are given in parentheses behind the enzymes. DMPBQ, 2,3-dimethyl-5-phytyl-1,4-benzoquinone; HPP, p-hydroxyphenylpyruvate; MSBQ, 2-methyl-6-solanesyl-1,4-benzoquinone; phytyl-DP, phytyl-diphosphate; solanesyl-DP, solanesyl diphosphate; HPPD, HPP dioxygenase; HST, homogentisate solanesyltransferase; MPBQMT (vte3), MPBQ/MSBQ methyltransferase; PK (vte5), phytol kinase; PPK, phytyl phosphate kinase.
Paper: Specific Roles of α- and γ-Tocopherol in Abiotic Stress Responses of Transgenic Tobacco. Ali-Reza Abbasi, et al. Plant Physiol. 2007 Apr;143(4):1720-1738. PMC1851823, F1
Pathway figure: The tocopherol, tocotrienol, and plastoquinone biosynthetic pathway in plants
